Pathway figure: Heptoses in Gram-Negative Bacteria(A) Schematic representation of exopolysaccharide structures
Paper: Unraveling the B. pseudomallei Heptokinase WcbL: From Structure to Drug Discovery. Mirella Vivoli, et al. Chem Biol. 2015 Dec 17;22(12):1622-1632. PMC4691232, F1
Possible Homo sapiens genes, matched automatically to the figure's text: MTG1, WDTC1, ATP8A2, OPN1MW, OPN1MW2, OPN1MW3, DECR1

Caption: Heptoses in Gram-Negative Bacteria(A) Schematic representation of exopolysaccharide structures. Lipopolysaccharide (LPS) forms the outer leaflet of the outer membrane of Gram-negative bacteria, which comprises several regions: the lipid A portion composed of two linked glucosamine residues (oblongs) with fatty acid side chains (curved lines), an internal oligosaccharide bound to lipid A by 3-deoxy-D-manno-oct-2-ulosonic acid (Kdo; blue hexagon). Heptose moieties (green hexagons; P, phosphate groups) complete the inner core of LPS. Attached to the inner core are various hexose sugars (violet hexagons), which form the outer core region. The O chain is a repeating unit (n) of specific sugar residues (pink hexagons) that forms the basis for serotyping, and is bound to the internal oligosaccharide. The capsular polysaccharide (CPS), associated with the LPS, is an unbranched homopolymer with the structure -3)-2-O-acetyl-6-deoxy-β-D-manno-heptopyranose-(1-.(B) Proposed biosynthetic pathway of CPS in Burkholderia pseudomallei. GDP, guanosine diphosphate; GTP, guanosine triphosphate; PPi, pyrophosphate.
